# The Defensin (Defensin) Family (TC 1.C.19)

Transporter Classification Database family. Class 1: Channels/Pores; subclass 1.C: Pore-Forming Toxins (Proteins and Peptides). Superfamily: Defensin Superfamily.

Many organisms synthesize proteins (or peptides) which are degraded to relatively small hydrophobic or amphipathic, bioactive peptides. These peptides exhibit antibiotic, fungicidal, virucidal, hemolytic and/or tumoricidal activities by interacting with membranes and forming transmembrane channels that allow the free flow of electrolytes, metabolites and water across the phospholipid bilayers. Most of these peptides appear to function in biological warfare. There are many designations given to these bioactive peptides. They include the magainins, cecropins, melittins, defensins, bacteriocidins, etc. The proteins in each family within this functional superfamily are homologous, but they exhibit little or no significant sequence similarity with members of the other families. Thus, each family may have evolved independently. However, certain common structural features observed between members of distinct families suggest that at least some of these families share a common ancestry.

Several families of eukaryotic channel-forming amphipathic peptides, each from a different group of organisms, are recognized. These families comprise the defensin superfamily. They have been shown to be homologous using statistical means and have been described from phylogenetic standpoints (Chen et al. 2011). However, Shafee et al. 2017; Shafee et al. 2016 have suggested that defensins and small defensin-like proteins fall into two superfamilies, which they call the cis-defensins (broadly distributed in living organisms) and the trans-defensins (narrowly distrubuted). They suggest that these two groups of proteins converged to show similar sequences, secondary and tertiary structures, and disulfide connectivities, with overlapping organismal sources and functions, in spite of their independent origins. The functions of these short proteins vary tremendously including pore formation, bacterial and fungal toxicity, lipid targeting, toxic receptor and channel interactions, fertilization, protease inhibiton and stress adaptation. However, as noted by the authors, alternative pathways involving divergent evolution from a common evolutionary source could have also occurred although they consider this possibility less likely (Shafee et al. 2016; Shafee et al. 2017).

Defensins are often produced by mammals. Their precursors vary in size (35-95 amino acyl residues). The three-dimensional structures of defensin-1 have been solved both by x-ray crystallography (1.9 Å resolution) and by NMR. An α-defensin, HNP-1, a β-stranded toxin, forms a dimeric pore (Zhang et al., 2010). The amino acid composition, amphipathicity, cationic charge and size of a defensin allow it to attach to and insert into membranes to form pores by 'barrel-stave', 'carpet' or 'toroidal-pore' mechanisms. Transmembrane pore formation is not the only mechanism of microbial killing. Translocated peptides can alter cytoplasmic membrane septum formation, inhibit cell-wall synthesis, inhibit nucleic-acid synthesis, inhibit protein synthesis or inhibit enzymatic activities (Brogden 2005).

Defensins contribute to innate immunity, including protection of mucosal tissues. Human α-defensin 6 (HD6) is highly expressed by secretory Paneth cells of the small intestine. However, in contrast to the other defensins, it lacks appreciable bactericidal activity. Chu et al. (2012) reported that HD6 affords protection against invasion by enteric bacterial pathogens in vitro and in vivo. After stochastic binding to bacterial surface proteins, HD6 undergoes ordered self-assembly to form fibrils and nanonets that surround and entangle bacteria. This self-assembly mechanism occurs in vivo, requires histidine-27, and is consistent with x-ray crystallography data. These findings support a key role for HD6 in protecting the small intestine against invasion by diverse enteric pathogens and may explain the conservation of HD6 throughout Hominidae evolution (Chu et al., 2012).

The generalized transport reaction catalyzed by channel-forming amphipathic peptides is:

Small solutes, electrolytes and water (in) small solutes, electrolytes and water (out)